5-aminolevulinic acid hexyl ester
organism not stated, Comparative Toxicogenomics Database, MeSH C419924

Effects on cell and tissue processes:
- 5-aminolevulinic acid hexyl ester analog results in increased apoptotic process (PMID 11461090)
